AURKA (aurora kinase A)
Signalling relations curated in SPIKE. Organism: Homo sapiens.

- Upstream: ATM regulates (effect not stated) AURKA by phosphorylation [Matsuoka 2007, PMID 17525332]
- Upstream: APC/C-FZR1 inhibits (-) AURKA by ubiquitination [Gutierrez 2006, PMID 16647857]
- Upstream: TPX2 activates (+) AURKA by physical interaction [Marumoto 2005, PMID 15630414]
- Upstream: PP1 inhibits (-) AURKA by dephosphorylation [Satinover 2004, PMID 15173575]
- Upstream: STAT5A activates (+) AURKA by transcription regulation [Hung 2008, PMID 18586824]
- Upstream: FBXW7 inhibits (-) AURKA by ubiquitination [Mao 2004, PMID 15592418]
- Downstream: AURKA activates (+) HDAC6 by phosphorylation [Pugacheva 2007, PMID 17604723]
- Downstream: AURKA activates (+) BRCA1 by phosphorylation [Ouchi 2004, PMID 14990569]
- Downstream: AURKA activates (+) CENPA by phosphorylation [Kunitoku 2003, PMID 14667408]
- Downstream: AURKA activates (+) CDC25B by phosphorylation [Dutertre 2004, PMID 15128871]
- Downstream: AURKA activates (+) PLK1 by phosphorylation [Kang 2009, PMID 19228686]
- Downstream: AURKA activates (+) AJUBA by phosphorylation [Marumoto 2005, PMID 15630414]
- Downstream: AURKA activates (+) TACC1 by phosphorylation [Marumoto 2005, PMID 15630414]
- Downstream: AURKA activates (+) KIF11 by phosphorylation [Marumoto 2005, PMID 15630414]
- Downstream: AURKA activates (+) CPEB1 by phosphorylation [Marumoto 2005, PMID 15630414]
- Downstream: AURKA inhibits (-) PP1 by dephosphorylation, acting on PPP1R1B [Katayama 2001, PMID 11551964]
- Downstream: AURKA activates (+) TPX2 by phosphorylation [Marumoto 2005, PMID 15630414]
- Downstream: AURKA activates (+) MAP9 by phosphorylation [Venoux 2008, PMID 17925329]
- Downstream: AURKA activates (+) NDEL1 by phosphorylation [Mori 2007, PMID 17060449]
- Downstream: AURKA inhibits (-) RASSF1 by phosphorylation [Song 2009, PMID 19276349]
- Downstream: AURKA inhibits (-) TP53 by phosphorylation [Fu 2007, PMID 17259342]
- Interacts with: AIP (IP) [PMID 12244051]; AURKAIP1 (Y2H) [PMID 17145710]; UBE2L3 (Y2H) [PMID 17145710, 17353931]; TPX2 (Y2H) [PMID 14580337, 17145710]; RAB10 (Y2H) [PMID 17145710, 17353931]; FABP5 (Y2H) [PMID 17145710, 17353931]; TP53 (IP) [PMID 16713569]; CKAP5 (Y2H) [PMID 17145710]; MYCN (IP) [PMID 19111882]; SOD2 (IP) [PMID 17353931]; CDKN2A (Y2H) [PMID 17145710, 17353931]; TACC1 (Y2H) [PMID 17145710]